Curated chemical-gene interactions, Comparative Toxicogenomics Database
Organism: organism not stated

Interactions in context:
- the compound binds to and results in increased activity of PPARG protein (PMID 23954466)

Compound: monascin (MeSH C517880)
